Reaction: 1,2-Diacyl-sn-glycerol (1-octadecanoyl,2-(9Z)-octadecenoyl, 18:0/18:1(9Z)) (MNXM145575) + 1-octadecanoyl,2-(9Z)-octadecenoyl-sn-glycerol 3-phosphate (MNXM145678) = Triacylglycerol (18:0/18:1(9Z)/18:1(9Z)) (MNXM730415) + 1-octadecanoyl-sn-glycero-3-phosphate (MNXM734212)
Not balanced or not checked.

The same reaction in each source database:
- BiGG: 1-octadecanoyl-sn-glycerol 3-phosphate + Triacylglycerol (18:0/18:1(9Z)/18:1(9Z)) = 1,2-Diacyl-sn-glycerol (1-octadecanoyl,2-(9Z)-octadecenoyl, 18:0/18:1(9Z)) + 1-octadecanoyl,2-(9Z)-octadecenoyl-sn-glycerol 3-phosphate

Names: Phospholipid: diacylglycerol acyltransferase (18:1(9Z))

Source identifiers: BiGG PLDAGAT1801819Z1819Z2
MetaNetX MNXR102925
